EC 2.4.1.80: ceramide glucosyltransferase

Other names: glucosylceramide synthase; UDP-glucose-ceramide glucosyltransferase
Class: Transferases (EC 2.-.-.-) > Glycosyltransferases (EC 2.4.-.-) > Hexosyltransferases (EC 2.4.1.-)
Reaction catalysed:
- an N-acylsphing-4-enine + UDP-alpha-D-glucose = a beta-D-glucosyl-(1<->1')-N-acylsphing-4-enine + UDP + H(+)
Rhea reactions: an N-acylsphing-4-enine + UDP-alpha-D-glucose = a beta-D-glucosyl-(1<->1')-N-acylsphing-4-enine + UDP + H(+) (RHEA:12088)
Comments:
- Sphingosine and dihydrosphingosine can also act as acceptors; CDP-glucose can act as donor.
Pathways recorded on its proteins:
- Lipid metabolism; sphingolipid metabolism (15)

Swiss-Prot proteins (15 in 12 organisms):
- Aspergillus nidulans (strain FGSC A4 / ATCC 38163 / CBS 112.46 / NRRL 194 / M139) (Emericella nidulans): gcsA (A0A1U8QQU5)
- Caenorhabditis elegans: cgt-1 (O18037), cgt-2 (G5EC84), cgt-3 (Q21054)
- Candida albicans (strain SC5314 / ATCC MYA-2876) (Yeast): HSX11 (Q5AMQ4)
- Cryptococcus neoformans (strain H99 / ATCC 208821 / CBS 10515 / FGSC 9487) (Cryptococcus neoformans var. grubii serotype A): GCS1 (J9W453)
- Gibberella zeae (strain ATCC MYA-4620 / CBS 123657 / FGSC 9075 / NRRL 31084 / PH-1) (Wheat head blight fungus) (Fusarium graminearum): GCS1 (I1RPI4)
- Homo sapiens (Human): UGCG (Q16739)
- Komagataella phaffii (strain GS115 / ATCC 20864) (Yeast) (Pichia pastoris): PAS_chr3_0357 (C4R4B3)
- Mus musculus (Mouse): Ugcg (O88693)
- Pyricularia oryzae (strain 70-15 / ATCC MYA-4617 / FGSC 8958) (Rice blast fungus) (Magnaporthe oryzae): MGG_10668 (G4MS28)
- Rattus norvegicus (Rat): Ugcg (Q9R0E0)
- Xenopus laevis (African clawed frog): ugcg-a (Q8AY29), ugcg-b (Q5U4S8)
- Xenopus tropicalis (Western clawed frog) (Silurana tropicalis): ugcg (Q5BL38)
